PXK (Homo sapiens): relations recorded in Comparative Toxicogenomics Database
Gene-to-gene relations here were derived automatically, often by joining two papers through a shared chemical. They need not mean that one gene acts on the other.

PXK has its expression controlled by NOG [PMID 27188386]; PIK3CA [PMID 20453058].
PXK has its state changed by AQP7 [PMID 11972053, 32406909]; AQP9 [PMID 11972053, 19341753, 32406909]; AS3MT [PMID 28537708, 32406909]; CTSL [PMID 23968587, 32406909]; GSTO1 [PMID 16930657, 32406909]; PNP [PMID 12928150, 19248796, 32406909]; SLCO1B1 [PMID 16479312, 32406909].
PXK is affected by 17alpha-ethynylestradiol [PMID 17555576, 26865667]; 17beta-estradiol [PMID 23019147, 31614463]; 2,3,7,8-tetrachlorodibenzodioxine [PMID 17101203, 22574217]; Arsenic Trioxide [PMID 20458559]; FR900359 [PMID 37730182]; arsenite(3-) [PMID 32406909]; benzo[a]pyrene [PMID 27901495]; bisphenol A [PMID 25047013, 29275510, 30816183, 32528016, 34947998]; cadmium atom [PMID 35301059]; cisplatin [PMID 27392435]; cyclosporin A [PMID 20106945, 25562108, 27989131]; dexamethasone [PMID 25047013]; dorsomorphin [PMID 27188386]; doxorubicin [PMID 29803840]; ethyl methanesulfonate [PMID 23649840]; ethylparaben [PMID 37690743]; genistein [PMID 26865667]; melphalan [PMID 22363485]; methyl methanesulfonate [PMID 23649840]; methylmercury chloride [PMID 28001369]; p-chloromercuribenzoic acid [PMID 26272509, 27188386]; paracetamol [PMID 22230336, 29067470]; perfluorononanoic acid [PMID 32588087]; phenobarbital [PMID 19159669]; sunitinib [PMID 31533062].
PXK is affected by trichostatin A [PMID 24935251, 26272509, 27188386]; triclosan [PMID 30510588]; urethane [PMID 28818685]; valproic acid [PMID 17292431, 23179753, 24935251, 25979313, 29154799]; vorinostat [PMID 26272509, 27188386].
PXK is in a complex with G3BP1.